Ortholog: zinc finger protein 106
KEGG ortholog K24691
Symbol: ZNF106

[Functional classification]
  KEGG Orthology (KO) > Brite Hierarchies > Protein families: signaling and cellular processes > Domain-containing proteins not elsewhere classified
  Domain-containing proteins not elsewhere classified > Zinc finger domain-containing proteins > Other zinc finger domain-containing proteins

[Genes in model organisms]
  Homo sapiens (human): ZNF106
  Mus musculus (house mouse): Zfp106
  Rattus norvegicus (rat): Zfp106
  Danio rerio (zebrafish): znf106a

[References]
  Joyce PI et al. Deficiency of the zinc finger protein ZFP106 causes motor and sensory neurodegeneration. Hum Mol Genet 25:291-307 (2016) doi:10.1093/hmg/ddv471
